Organism: Arabidopsis thaliana
Assembly: Homodimer

Components:
- PYR1 (Abscisic acid receptor PYR1, UniProt O49686), 2 copies

Ligands: (+)-abscisic acid (CHEBI:2365); (-)-abscisic acid (CHEBI:28937)
PDB structures: 3k3k, 5ygv, 3njo, 5ur4, 5ur5, 5ur6, 3k90, 3wg8
Evidence: physical interaction evidence used in manual assertion (ECO:0000353)
References: PMID 19898420, PMID 20729862, PMID 21658606, PMID 19893533, PMID 20630864, PMID 29620349, PMID 20729860, PMID 19933100

Complex: PYR1 ABA receptor complex
Complex Portal accession: CPX-1620
Also called: PYR1 homodimer

Abscisic acid (ABA) receptor that inhibits group-A protein phosphatases type 2C (PP2Cs), e.g. HAB1 (Q9CAJ0), in the presence of ABA. Leads to phosphorylation and activation of SnRK2 kinases which in turn activate transcription factors that are required for ABA-mediated responses such as stomatal closure, germination inhibition and adaption to environmental stress.

Properties: Binds (+)-ABA and (-)-ABA with a higher affinity for (+)-ABA. The homodimer dissociates upon ABA-mediated interaction with PP2Cs forming a non-functional, trimeric ABA-PYR1-PP2C complex: An open ligand-binding pocket in one PYR1 subunit is flanked by a gate that closes in response to ABA by way of conformational changes in two highly conserved b-loops that serve as a gate and latch. ABA-induced closure of the gate creates a surface that enables the receptor to dock into and competitively inhibit the PP2C active site. A conserved tryptophan in the PP2C inserts directly between the gate and latch, which functions to further lock the receptor in a closed conformation. PYR1 and PYL1-3 are homodimers while all other PYLs (4-13) appear to exist as monomers only.

Gene Ontology: protein phosphatase inhibitor activity (GO:0004864); abscisic acid binding (GO:0010427); protein phosphatase inhibitor activity (GO:0004864); abscisic acid-activated signaling pathway (GO:0009738); protein phosphatase inhibitor complex (GO:0062049)